MCPH1-AS1 (Homo sapiens): relations recorded in Comparative Toxicogenomics Database

MCPH1-AS1 is affected by methylisothiazolinone [PMID 31629900]; methylparaben [PMID 31745603]; sodium arsenite [PMID 29301061].